EMG1: innate immunity interactions
Curated in InnateDB. Organism: Homo sapiens.

- APP interacts with EMG1 (physical association). protein array, PMID 21832049
- EMG1 interacts with IL13 (physical association; IL13 dna). affinity chromatography technology, T cell, T-lymphocyte cell line, PMID 20051514